Reaction: H(+) (MNXM1) [side 1] + ADP (MNXM40333) [side 1] + 1(F)-alpha-D-galactosylraffinose (MNXM735098) [side 1] + phosphate (MNXM9) [side 1] = ATP (MNXM3) [side 1] + 1(F)-alpha-D-galactosylraffinose (MNXM735098) [side 2] + H2O (WATER) [side 1]
Mass and charge balanced. Transport between compartments.
Compounds:
- H(+) (MNXM1; mnx:PROTON), H, charge 1, SMILES [H+]
- ADP (MNXM40333; chebi:456216), C10H12N5O10P2, charge -3, SMILES NC1=NC=NC2=C1N=CN2[C@@H]1O[C@H](COP(=O)([O-])OP(=O)([O-])[O-])[C@@H](O)[C@H]1O
- 1(F)-alpha-D-galactosylraffinose (MNXM735098; chebi:27603), C24H42O21, charge 0, SMILES OC[C@H]1O[C@H](OC[C@H]2O[C@H](O[C@]3(CO[C@H]4O[C@H](CO)[C@H](O)[C@H](O)[C@H]4O)O[C@H](CO)[C@@H](O)[C@@H]3O)[C@H](O)[C@@H](O)[C@@H]2O)[C@H](O)[C@@H](O)[C@H]1O
- phosphate (MNXM9; chebi:43474), HO4P, charge -2, SMILES [H]OP(=O)([O-])[O-]
- ATP (MNXM3; chebi:30616), C10H12N5O13P3, charge -4, SMILES NC1=NC=NC2=C1N=CN2[C@@H]1O[C@H](COP(=O)([O-])OP(=O)([O-])OP(=O)([O-])[O-])[C@@H](O)[C@H]1O
- H2O (WATER; mnx:WATER), H2O, charge 0, SMILES [H]O[H]

The same reaction in each source database:
- ModelSEED: H2O [inside] + ATP [inside] + lychnose [outside] = ADP [inside] + Phosphate [inside] + H+ [inside] + lychnose [inside]

Names: ATP phosphohydrolase (disaccharide-importing); 3.6.3.18-RXN.ce.metaexp.CPD-12462_CPD-12462; oligosaccharide-transporting ATPase
EC numbers: 3.6.3.18 (Transferred entry: 7.5.2.2)
Source identifiers: ModelSEED rxn18499
MetaNetX MNXR174819
